Glycerophospholipid metabolism in Lacticaseibacillus paracasei (strain ATCC 334 / BCRC 17002 / CCUG 31169 / CIP 107868 / KCTC 3260 / NRRL B-441) (Lactobacillus paracasei)

Class: Membrane lipid metabolism

Member: Glycerol-3-phosphate dehydrogenase [NAD(P)+], gene gpsA (LSEI_0947), UniProt Q03AM6, EC 1.1.1.94
  dihydroxyacetone phosphate + NADH + H(+) => sn-glycerol 3-phosphate + NAD(+) [RHEA:11092]
  dihydroxyacetone phosphate + NADPH + H(+) => sn-glycerol 3-phosphate + NADP(+) [RHEA:11096]
  Location: Cytoplasm
  Evidence for the pathway: by sequence model
